Relations of Homo sapiens MCM8 in Comparative Toxicogenomics Database, through Pathway Commons
Pathway Commons computed the links between genes from records about chemicals. Many just mean that two genes share a chemical or a treatment in the cited papers.

MCM8 is affected by 2,3,7,8-tetrachlorodibenzodioxine [PMID 21570461, 22574217]; 2-methylcholine [PMID 21179406]; Arsenic [PMID 25304211]; CGP 52608 [PMID 28238834]; Dasatinib [PMID 20579391]; Enterolactone [PMID 19167446]; N-acetyl-L-cysteine [PMID 32433928]; PhIP [PMID 16120219]; Resveratrol [PMID 19167446]; aflatoxin B1 [PMID 22100608, 23630614]; all-trans-retinoic acid [PMID 33167477]; benzo[a]pyrene [PMID 16120219, 20064835, 32234424]; benzo[a]pyrene diol epoxide I [PMID 20018196, 26238291]; biphenyl-4-amine [PMID 32433928]; bisphenol A [PMID 25181051, 29275510, 30903817, 31601247, 33670352]; butan-1-ol [PMID 29432896]; cadmium atom [PMID 35301059]; caffeine [PMID 35688186]; calcitriol [PMID 21592394]; cannabidiol [PMID 36519830]; chloropicrin [PMID 26352163]; cisplatin [PMID 27594783]; coumarin [PMID 35688186]; coumestrol [PMID 19167446]; crocidolite asbestos [PMID 29523930].
MCM8 is affected by cryptolepine [PMID 16120219]; cyclosporin A [PMID 20106945, 21632981, 25562108]; dioxygen [PMID 26516004]; etoposide [PMID 16120219]; hydrogen peroxide [PMID 21179406]; hydroquinone O-beta-D-glucopyranoside [PMID 17103032]; lead(0) [PMID 28903495]; lucanthone [PMID 21148553]; methyl methanesulfonate [PMID 23649840]; nickel sulfate [PMID 22714537]; ozone [PMID 35430440]; paracetamol [PMID 22230336, 33387578]; sodium arsenite [PMID 22714537]; sunitinib [PMID 31533062]; testosterone [PMID 21592394]; valproic acid [PMID 29154799].
MCM8 is in a complex with RORA.